# COLLAGEN signalling
Organism: Homo sapiens
Source: CellChatDB v2

Ligand -> receptor pairs (+ joins subunits):
1. COL1A1 -> ITGA1+ITGB1 (ecm-receptor; KEGG: hsa04512)
2. COL1A2 -> ITGA1+ITGB1 (ecm-receptor; KEGG: hsa04512)
3. COL2A1 -> ITGA1+ITGB1 (ecm-receptor; KEGG: hsa04512)
4. COL4A1 -> ITGA1+ITGB1 (ecm-receptor; KEGG: hsa04512)
5. COL4A2 -> ITGA1+ITGB1 (ecm-receptor; KEGG: hsa04512)
6. COL4A3 -> ITGA1+ITGB1 (ecm-receptor; KEGG: hsa04512)
7. COL4A4 -> ITGA1+ITGB1 (ecm-receptor; KEGG: hsa04512)
8. COL4A5 -> ITGA1+ITGB1 (ecm-receptor; KEGG: hsa04512)
9. COL4A6 -> ITGA1+ITGB1 (ecm-receptor; KEGG: hsa04512)
10. COL6A1 -> ITGA1+ITGB1 (ecm-receptor; KEGG: hsa04512)
11. COL6A2 -> ITGA1+ITGB1 (ecm-receptor; KEGG: hsa04512)
12. COL6A3 -> ITGA1+ITGB1 (ecm-receptor; KEGG: hsa04512)
13. COL6A5 -> ITGA1+ITGB1 (ecm-receptor; KEGG: hsa04512)
14. COL6A6 -> ITGA1+ITGB1 (ecm-receptor; KEGG: hsa04512)
15. COL9A1 -> ITGA1+ITGB1 (ecm-receptor; KEGG: hsa04512)
16. COL9A2 -> ITGA1+ITGB1 (ecm-receptor; KEGG: hsa04512)
17. COL9A3 -> ITGA1+ITGB1 (ecm-receptor; KEGG: hsa04512)
18. COL1A1 -> ITGA2+ITGB1 (ecm-receptor; KEGG: hsa04512)
19. COL1A2 -> ITGA2+ITGB1 (ecm-receptor; KEGG: hsa04512)
20. COL2A1 -> ITGA2+ITGB1 (ecm-receptor; KEGG: hsa04512)
21. COL4A1 -> ITGA2+ITGB1 (ecm-receptor; KEGG: hsa04512)
22. COL4A2 -> ITGA2+ITGB1 (ecm-receptor; KEGG: hsa04512)
23. COL4A3 -> ITGA2+ITGB1 (ecm-receptor; KEGG: hsa04512)
24. COL4A4 -> ITGA2+ITGB1 (ecm-receptor; KEGG: hsa04512)
25. COL4A5 -> ITGA2+ITGB1 (ecm-receptor; KEGG: hsa04512)
26. COL4A6 -> ITGA2+ITGB1 (ecm-receptor; KEGG: hsa04512)
27. COL6A1 -> ITGA2+ITGB1 (ecm-receptor; KEGG: hsa04512)
28. COL6A2 -> ITGA2+ITGB1 (ecm-receptor; KEGG: hsa04512)
29. COL6A3 -> ITGA2+ITGB1 (ecm-receptor; KEGG: hsa04512)
30. COL6A5 -> ITGA2+ITGB1 (ecm-receptor; KEGG: hsa04512)
31. COL6A6 -> ITGA2+ITGB1 (ecm-receptor; KEGG: hsa04512)
32. COL9A1 -> ITGA2+ITGB1 (ecm-receptor; KEGG: hsa04512)
33. COL9A2 -> ITGA2+ITGB1 (ecm-receptor; KEGG: hsa04512)
34. COL9A3 -> ITGA2+ITGB1 (ecm-receptor; KEGG: hsa04512)
35. COL1A1 -> ITGA3+ITGB1 (ecm-receptor; KEGG: hsa04512)
36. COL1A2 -> ITGA3+ITGB1 (ecm-receptor; KEGG: hsa04512)
37. COL2A1 -> ITGA3+ITGB1 (ecm-receptor; KEGG: hsa04512)
38. COL4A1 -> ITGA3+ITGB1 (ecm-receptor; KEGG: hsa04512)
39. COL4A2 -> ITGA3+ITGB1 (ecm-receptor; KEGG: hsa04512)
40. COL4A3 -> ITGA3+ITGB1 (ecm-receptor; KEGG: hsa04512)
41. COL4A4 -> ITGA3+ITGB1 (ecm-receptor; KEGG: hsa04512)
42. COL4A5 -> ITGA3+ITGB1 (ecm-receptor; KEGG: hsa04512)
43. COL4A6 -> ITGA3+ITGB1 (ecm-receptor; KEGG: hsa04512)
44. COL6A1 -> ITGA3+ITGB1 (ecm-receptor; KEGG: hsa04512)
45. COL6A2 -> ITGA3+ITGB1 (ecm-receptor; KEGG: hsa04512)
46. COL6A3 -> ITGA3+ITGB1 (ecm-receptor; KEGG: hsa04512)
47. COL6A5 -> ITGA3+ITGB1 (ecm-receptor; KEGG: hsa04512)
48. COL6A6 -> ITGA3+ITGB1 (ecm-receptor; KEGG: hsa04512)
49. COL9A1 -> ITGA3+ITGB1 (ecm-receptor; KEGG: hsa04512)
50. COL9A2 -> ITGA3+ITGB1 (ecm-receptor; KEGG: hsa04512)
51. COL9A3 -> ITGA3+ITGB1 (ecm-receptor; KEGG: hsa04512)
52. COL1A1 -> ITGA9+ITGB1 (ecm-receptor; KEGG: hsa04512)
53. COL1A2 -> ITGA9+ITGB1 (ecm-receptor; KEGG: hsa04512)
54. COL2A1 -> ITGA9+ITGB1 (ecm-receptor; KEGG: hsa04512)
55. COL4A1 -> ITGA9+ITGB1 (ecm-receptor; KEGG: hsa04512)
56. COL4A2 -> ITGA9+ITGB1 (ecm-receptor; KEGG: hsa04512)
57. COL4A3 -> ITGA9+ITGB1 (ecm-receptor; KEGG: hsa04512)
58. COL4A4 -> ITGA9+ITGB1 (ecm-receptor; KEGG: hsa04512)
59. COL4A5 -> ITGA9+ITGB1 (ecm-receptor; KEGG: hsa04512)
60. COL4A6 -> ITGA9+ITGB1 (ecm-receptor; KEGG: hsa04512)
61. COL6A1 -> ITGA9+ITGB1 (ecm-receptor; KEGG: hsa04512)
62. COL6A2 -> ITGA9+ITGB1 (ecm-receptor; KEGG: hsa04512)
63. COL6A3 -> ITGA9+ITGB1 (ecm-receptor; KEGG: hsa04512)
64. COL6A5 -> ITGA9+ITGB1 (ecm-receptor; KEGG: hsa04512)
65. COL6A6 -> ITGA9+ITGB1 (ecm-receptor; KEGG: hsa04512)
66. COL9A1 -> ITGA9+ITGB1 (ecm-receptor; KEGG: hsa04512)
67. COL9A2 -> ITGA9+ITGB1 (ecm-receptor; KEGG: hsa04512)
68. COL9A3 -> ITGA9+ITGB1 (ecm-receptor; KEGG: hsa04512)
69. COL1A1 -> ITGA10+ITGB1 (ecm-receptor; KEGG: hsa04512)
70. COL1A2 -> ITGA10+ITGB1 (ecm-receptor; KEGG: hsa04512)
71. COL2A1 -> ITGA10+ITGB1 (ecm-receptor; KEGG: hsa04512)
72. COL4A1 -> ITGA10+ITGB1 (ecm-receptor; KEGG: hsa04512)
73. COL4A2 -> ITGA10+ITGB1 (ecm-receptor; KEGG: hsa04512)
74. COL4A3 -> ITGA10+ITGB1 (ecm-receptor; KEGG: hsa04512)
75. COL4A4 -> ITGA10+ITGB1 (ecm-receptor; KEGG: hsa04512)
76. COL4A5 -> ITGA10+ITGB1 (ecm-receptor; KEGG: hsa04512)
77. COL4A6 -> ITGA10+ITGB1 (ecm-receptor; KEGG: hsa04512)
78. COL6A1 -> ITGA10+ITGB1 (ecm-receptor; KEGG: hsa04512)
79. COL6A2 -> ITGA10+ITGB1 (ecm-receptor; KEGG: hsa04512)
80. COL6A3 -> ITGA10+ITGB1 (ecm-receptor; KEGG: hsa04512)
81. COL6A5 -> ITGA10+ITGB1 (ecm-receptor; KEGG: hsa04512)
82. COL6A6 -> ITGA10+ITGB1 (ecm-receptor; KEGG: hsa04512)
83. COL9A1 -> ITGA10+ITGB1 (ecm-receptor; KEGG: hsa04512)
84. COL9A2 -> ITGA10+ITGB1 (ecm-receptor; KEGG: hsa04512)
85. COL9A3 -> ITGA10+ITGB1 (ecm-receptor; KEGG: hsa04512)
86. COL1A1 -> ITGA11+ITGB1 (ecm-receptor; KEGG: hsa04512)
87. COL1A2 -> ITGA11+ITGB1 (ecm-receptor; KEGG: hsa04512)
88. COL2A1 -> ITGA11+ITGB1 (ecm-receptor; KEGG: hsa04512)
89. COL4A1 -> ITGA11+ITGB1 (ecm-receptor; KEGG: hsa04512)
90. COL4A2 -> ITGA11+ITGB1 (ecm-receptor; KEGG: hsa04512)
91. COL4A3 -> ITGA11+ITGB1 (ecm-receptor; KEGG: hsa04512)
92. COL4A4 -> ITGA11+ITGB1 (ecm-receptor; KEGG: hsa04512)
93. COL4A5 -> ITGA11+ITGB1 (ecm-receptor; KEGG: hsa04512)
94. COL4A6 -> ITGA11+ITGB1 (ecm-receptor; KEGG: hsa04512)
95. COL6A1 -> ITGA11+ITGB1 (ecm-receptor; KEGG: hsa04512)
96. COL6A2 -> ITGA11+ITGB1 (ecm-receptor; KEGG: hsa04512)
97. COL6A3 -> ITGA11+ITGB1 (ecm-receptor; KEGG: hsa04512)
98. COL6A5 -> ITGA11+ITGB1 (ecm-receptor; KEGG: hsa04512)
99. COL6A6 -> ITGA11+ITGB1 (ecm-receptor; KEGG: hsa04512)
100. COL9A1 -> ITGA11+ITGB1 (ecm-receptor; KEGG: hsa04512)
101. COL9A2 -> ITGA11+ITGB1 (ecm-receptor; KEGG: hsa04512)
102. COL9A3 -> ITGA11+ITGB1 (ecm-receptor; KEGG: hsa04512)
103. COL1A1 -> ITGAV+ITGB8 (ecm-receptor; KEGG: hsa04512)
104. COL1A2 -> ITGAV+ITGB8 (ecm-receptor; KEGG: hsa04512)
105. COL2A1 -> ITGAV+ITGB8 (ecm-receptor; KEGG: hsa04512)
106. COL4A1 -> ITGAV+ITGB8 (ecm-receptor; KEGG: hsa04512)
107. COL4A2 -> ITGAV+ITGB8 (ecm-receptor; KEGG: hsa04512)
108. COL4A3 -> ITGAV+ITGB8 (ecm-receptor; KEGG: hsa04512)
109. COL4A4 -> ITGAV+ITGB8 (ecm-receptor; KEGG: hsa04512)
110. COL4A5 -> ITGAV+ITGB8 (ecm-receptor; KEGG: hsa04512)
111. COL4A6 -> ITGAV+ITGB8 (ecm-receptor; KEGG: hsa04512)
112. COL6A1 -> ITGAV+ITGB8 (ecm-receptor; KEGG: hsa04512)
113. COL6A2 -> ITGAV+ITGB8 (ecm-receptor; KEGG: hsa04512)
114. COL6A3 -> ITGAV+ITGB8 (ecm-receptor; KEGG: hsa04512)
115. COL6A5 -> ITGAV+ITGB8 (ecm-receptor; KEGG: hsa04512)
116. COL6A6 -> ITGAV+ITGB8 (ecm-receptor; KEGG: hsa04512)
117. COL9A1 -> ITGAV+ITGB8 (ecm-receptor; KEGG: hsa04512)
118. COL9A2 -> ITGAV+ITGB8 (ecm-receptor; KEGG: hsa04512)
119. COL9A3 -> ITGAV+ITGB8 (ecm-receptor; KEGG: hsa04512)
120. COL1A1 -> CD44 (ecm-receptor; KEGG: hsa04512)
121. COL1A2 -> CD44 (ecm-receptor; KEGG: hsa04512)
122. COL2A1 -> CD44 (ecm-receptor; KEGG: hsa04512)
123. COL4A1 -> CD44 (ecm-receptor; KEGG: hsa04512)
124. COL4A2 -> CD44 (ecm-receptor; KEGG: hsa04512)
125. COL4A3 -> CD44 (ecm-receptor; KEGG: hsa04512)
126. COL4A4 -> CD44 (ecm-receptor; KEGG: hsa04512)
127. COL4A5 -> CD44 (ecm-receptor; KEGG: hsa04512)
128. COL4A6 -> CD44 (ecm-receptor; KEGG: hsa04512)
129. COL6A1 -> CD44 (ecm-receptor; KEGG: hsa04512)
130. COL6A2 -> CD44 (ecm-receptor; KEGG: hsa04512)
131. COL6A3 -> CD44 (ecm-receptor; KEGG: hsa04512)
132. COL6A5 -> CD44 (ecm-receptor; KEGG: hsa04512)
133. COL6A6 -> CD44 (ecm-receptor; KEGG: hsa04512)
134. COL9A1 -> CD44 (ecm-receptor; KEGG: hsa04512)
135. COL9A2 -> CD44 (ecm-receptor; KEGG: hsa04512)
136. COL9A3 -> CD44 (ecm-receptor; KEGG: hsa04512)
137. COL1A1 -> SDC1 (ecm-receptor; KEGG: hsa04512)
138. COL1A2 -> SDC1 (ecm-receptor; KEGG: hsa04512)
139. COL2A1 -> SDC1 (ecm-receptor; KEGG: hsa04512)
140. COL4A1 -> SDC1 (ecm-receptor; KEGG: hsa04512)
141. COL4A2 -> SDC1 (ecm-receptor; KEGG: hsa04512)
142. COL4A3 -> SDC1 (ecm-receptor; KEGG: hsa04512)
143. COL4A4 -> SDC1 (ecm-receptor; KEGG: hsa04512)
144. COL4A5 -> SDC1 (ecm-receptor; KEGG: hsa04512)
145. COL4A6 -> SDC1 (ecm-receptor; KEGG: hsa04512)
146. COL6A1 -> SDC1 (ecm-receptor; KEGG: hsa04512)
147. COL6A2 -> SDC1 (ecm-receptor; KEGG: hsa04512)
148. COL6A3 -> SDC1 (ecm-receptor; KEGG: hsa04512)
149. COL6A5 -> SDC1 (ecm-receptor; KEGG: hsa04512)
150. COL6A6 -> SDC1 (ecm-receptor; KEGG: hsa04512)
151. COL9A1 -> SDC1 (ecm-receptor; KEGG: hsa04512)
152. COL9A2 -> SDC1 (ecm-receptor; KEGG: hsa04512)
153. COL9A3 -> SDC1 (ecm-receptor; KEGG: hsa04512)
154. COL1A1 -> SDC4 (ecm-receptor; KEGG: hsa04512)
155. COL1A2 -> SDC4 (ecm-receptor; KEGG: hsa04512)
156. COL2A1 -> SDC4 (ecm-receptor; KEGG: hsa04512)
157. COL4A1 -> SDC4 (ecm-receptor; KEGG: hsa04512)
158. COL4A2 -> SDC4 (ecm-receptor; KEGG: hsa04512)
159. COL4A3 -> SDC4 (ecm-receptor; KEGG: hsa04512)
160. COL4A4 -> SDC4 (ecm-receptor; KEGG: hsa04512)
161. COL4A5 -> SDC4 (ecm-receptor; KEGG: hsa04512)
162. COL4A6 -> SDC4 (ecm-receptor; KEGG: hsa04512)
163. COL6A1 -> SDC4 (ecm-receptor; KEGG: hsa04512)
164. COL6A2 -> SDC4 (ecm-receptor; KEGG: hsa04512)
165. COL6A3 -> SDC4 (ecm-receptor; KEGG: hsa04512)
166. COL6A5 -> SDC4 (ecm-receptor; KEGG: hsa04512)
167. COL6A6 -> SDC4 (ecm-receptor; KEGG: hsa04512)
168. COL9A1 -> SDC4 (ecm-receptor; KEGG: hsa04512)
169. COL9A2 -> SDC4 (ecm-receptor; KEGG: hsa04512)
170. COL9A3 -> SDC4 (ecm-receptor; KEGG: hsa04512)
171. COL1A1 -> GP6 (ecm-receptor; KEGG: hsa04512)
172. COL1A2 -> GP6 (ecm-receptor; KEGG: hsa04512)
173. COL2A1 -> GP6 (ecm-receptor; KEGG: hsa04512)
174. COL4A1 -> GP6 (ecm-receptor; KEGG: hsa04512)
175. COL4A2 -> GP6 (ecm-receptor; KEGG: hsa04512)
176. COL4A3 -> GP6 (ecm-receptor; KEGG: hsa04512)
177. COL4A4 -> GP6 (ecm-receptor; KEGG: hsa04512)
178. COL4A5 -> GP6 (ecm-receptor; KEGG: hsa04512)
179. COL4A6 -> GP6 (ecm-receptor; KEGG: hsa04512)
180. COL6A1 -> GP6 (ecm-receptor; KEGG: hsa04512)
181. COL6A2 -> GP6 (ecm-receptor; KEGG: hsa04512)
182. COL6A3 -> GP6 (ecm-receptor; KEGG: hsa04512)
183. COL6A5 -> GP6 (ecm-receptor; KEGG: hsa04512)
184. COL6A6 -> GP6 (ecm-receptor; KEGG: hsa04512)
185. COL9A1 -> GP6 (ecm-receptor; KEGG: hsa04512)
186. COL9A2 -> GP6 (ecm-receptor; KEGG: hsa04512)
187. COL9A3 -> GP6 (ecm-receptor; KEGG: hsa04512)

Ligand-side genes: COL1A1 (Collagen alpha-1(I) chain); COL1A2 (Collagen alpha-2(I) chain); COL2A1 (Collagen alpha-1(II) chain); COL4A1 (Collagen alpha-1(IV) chain); COL4A2 (Collagen alpha-2(IV) chain); COL4A3 (Collagen alpha-3(IV) chain); COL4A4 (Collagen alpha-4(IV) chain); COL4A5 (Collagen alpha-5(IV) chain); COL4A6 (Collagen alpha-6(IV) chain); COL6A1 (Collagen alpha-1(VI) chain); COL6A2 (Collagen alpha-2(VI) chain); COL6A3 (Collagen alpha-3(VI) chain); COL6A5 (Collagen alpha-5(VI) chain); COL6A6 (Collagen alpha-6(VI) chain); COL9A1 (Collagen alpha-1(IX) chain); COL9A2 (Collagen alpha-2(IX) chain); COL9A3 (Collagen alpha-3(IX) chain)
Receptor genes: CD44 (CD44 antigen); GP6 (Platelet glycoprotein VI); ITGA1 (Integrin alpha-1); ITGA10 (Integrin alpha-10); ITGA11 (Integrin alpha-11); ITGA2 (Integrin alpha-2); ITGA3 (Integrin alpha-3); ITGA9 (Integrin alpha-9); ITGAV (Integrin alpha-V); ITGB1 (Integrin beta-1); ITGB8 (Integrin beta-8); SDC1 (Syndecan-1); SDC4 (Syndecan-4)